# TNF-alpha/NF-kappa B signaling complex (SEC16A, CHUK, IKBKB, NFKB2, REL, IKBKG, MAP3K14, RELA, FBXW7, USP2)

Organism: Homo sapiens

## Subunits
Inhibitor of nuclear factor kappa-B kinase subunit alpha (CHUK, UniProt O15111), EC 2.7.11.10. Acts as part of the IKK complex in the conventional pathway of NF-kappa-B activation and phosphorylates inhibitors of NF-kappa-B thus leading to the dissociation of the inhibitor/NF- kappa-B complex and ultimately the degradation of the inhibitor. As part of the non-canonical pathway of NF-kappa-B activation, the MAP3K14-activated CHUK/IKKA homodimer phosphorylates NFKB2/p100 associated with RelB, inducing its proteolytic processing to NFKB2/p52 and the formation of NF-kappa-B RelB-p52 complexes. Also phosphorylates NCOA3. Phosphorylates 'Ser-10' of histone H3 at NF- kappa-B-regulated promoters during inflammatory responses triggered by cytokines
F-box/WD repeat-containing protein 7 (FBXW7, UniProt Q969H0). Substrate recognition component of an SCF (SKP1-CUL1-F-box protein) E3 ubiquitin-protein ligase complex which mediates the ubiquitination and subsequent proteasomal degradation of target proteins. Recognizes and binds phosphorylated sites/phosphodegrons within target proteins and thereafter bring them to the SCF complex for ubiquitination (PubMed:17434132). Identified substrates include cyclin-E (CCNE1 or CCNE2), JUN, MYC, NOTCH1 released notch intracellular domain (NICD), and probably PSEN1 (PubMed:11565034, PubMed:12354302, PubMed:11585921, PubMed:15103331, PubMed:14739463, PubMed:17558397, PubMed:17873522, PubMed:22608923). Acts as a negative regulator of JNK signaling by binding to phosphorylated JUN and promoting its ubiquitination and subsequent degradation (PubMed:14739463).
Inhibitor of nuclear factor kappa-B kinase subunit beta (IKBKB, UniProt O14920), EC 2.7.11.10. Acts as part of the IKK complex in the conventional pathway of NF-kappa-B activation and phosphorylates inhibitors of NF-kappa-B thus leading to the dissociation of the inhibitor/NF- kappa-B complex and ultimately the degradation of the inhibitor. Also phosphorylates NCOA3
NF-kappa-B essential modulator (IKBKG, UniProt Q9Y6K9). Regulatory subunit of the IKK core complex which phosphorylates inhibitors of NF-kappa-B thus leading to the dissociation of the inhibitor/NF-kappa-B complex and ultimately the degradation of the inhibitor. Its binding to scaffolding polyubiquitin seems to play a role in IKK activation by multiple signaling receptor pathways. However, the specific type of polyubiquitin recognized upon cell stimulation (either 'Lys-63'-linked or linear polyubiquitin) and its functional importance is reported conflictingly. Also considered to be a mediator for TAX activation of NF-kappa-B. Could be implicated in NF-kappa-B-mediated protection from cytokine toxicity. Essential for viral activation of IRF3. Involved in TLR3- and IFIH1-mediated antiviral innate response; this function requires 'Lys-27'-linked polyubiquitination.
Mitogen-activated protein kinase kinase kinase 14 (MAP3K14, UniProt Q99558), EC 2.7.11.25. Lymphotoxin beta-activated kinase which seems to be exclusively involved in the activation of NF-kappa-B and its transcriptional activity. Induces the processing of NF-kappa- B2/P100. Could act in a receptor-selective manner
Nuclear factor NF-kappa-B p100 subunit (NFKB2, UniProt Q00653)
Proto-oncogene c-Rel (REL, UniProt Q04864). Proto-oncogene that may play a role in differentiation and lymphopoiesis. NF-kappa-B is a pleiotropic transcription factor which is present in almost all cell types and is involved in many biological processed such as inflammation, immunity, differentiation, cell growth, tumorigenesis and apoptosis. NF-kappa-B is a homo- or heterodimeric complex formed by the Rel-like domain-containing proteins RELA/p65, RELB, NFKB1/p105, NFKB1/p50, REL and NFKB2/p52. The dimers bind at kappa-B sites in the DNA of their target genes and the individual dimers have distinct preferences for different kappa-B sites that they can bind with distinguishable affinity and specificity. Different dimer combinations act as transcriptional activators or repressors, respectively. NF-kappa-B is controlled by various mechanisms of post-translational modification and subcellular compartmentalization as well as by interactions with other cofactors or corepressors. NF-kappa-B complexes are held in the cytoplasm in an inactive state complexed with members of the NF-kappa-B inhibitor (I-kappa-B) family. In a conventional activation pathway, I-kappa-B is phosphorylated by I-kappa-B kinases (IKKs) in response to different activators, subsequently degraded thus liberating the active NF-kappa-B complex which translocates to the nucleus. The NF-kappa-B heterodimer RELA/p65-c-Rel is a transcriptional activator.
Transcription factor p65 (RELA, UniProt Q04206). NF-kappa-B is a pleiotropic transcription factor present in almost all cell types and is the endpoint of a series of signal transduction events that are initiated by a vast array of stimuli related to many biological processes such as inflammation, immunity, differentiation, cell growth, tumorigenesis and apoptosis. NF-kappa-B is a homo- or heterodimeric complex formed by the Rel-like domain-containing proteins RELA/p65, RELB, NFKB1/p105, NFKB1/p50, REL and NFKB2/p52 and the heterodimeric p65-p50 complex appears to be most abundant one. The dimers bind at kappa-B sites in the DNA of their target genes and the individual dimers have distinct preferences for different kappa-B sites that they can bind with distinguishable affinity and specificity. Different dimer combinations act as transcriptional activators or repressors, respectively. NF-kappa-B is controlled by various mechanisms of post-translational modification and subcellular compartmentalization as well as by interactions with other cofactors or corepressors. NF-kappa-B complexes are held in the cytoplasm in an inactive state complexed with members of the NF-kappa-B inhibitor (I-kappa-B) family. In a conventional activation pathway, I-kappa-B is phosphorylated by I-kappa-B kinases (IKKs) in response to different activators, subsequently degraded thus liberating the active NF-kappa-B complex which translocates to the nucleus. NF-kappa-B heterodimeric p65-p50 and p65-c-Rel complexes are transcriptional activators. The NF-kappa-B p65-p65 complex appears to be involved in invasin-mediated activation of IL-8 expression. The inhibitory effect of I-kappa-B upon NF-kappa-B the cytoplasm is exerted primarily through the interaction with p65. p65 shows a weak DNA-binding site which could contribute directly to DNA binding in the NF-kappa-B complex. Associates with chromatin at the NF-kappa-B promoter region via association with DDX1. Essential for cytokine gene expression in T-cells (PubMed:15790681).
Protein transport protein Sec16A (SEC16A, UniProt O15027). Defines endoplasmic reticulum exit sites (ERES) and is required for secretory cargo traffic from the endoplasmic reticulum to the Golgi apparatus. SAR1A-GTP-dependent assembly of SEC16A on the ER membrane forms an organized scaffold defining an ERES. Required for normal transitional endoplasmic reticulum (tER) organization
Ubiquitin carboxyl-terminal hydrolase 2 (USP2, UniProt O75604), EC 3.4.19.12. Hydrolase that deubiquitinates polyubiquitinated target proteins such as MDM2, MDM4 and CCND1. Isoform 1 and isoform 4 possess both ubiquitin-specific peptidase and isopeptidase activities. Deubiquitinates MDM2 without reversing MDM2-mediated p53/TP53 ubiquitination and thus indirectly promotes p53/TP53 degradation and limits p53 activity. Has no deubiquitinase activity against p53/TP53. Prevents MDM2-mediated degradation of MDM4. Plays a role in the G1/S cell-cycle progression in normal and cancer cells. Plays a role in the regulation of myogenic differentiation of embryonic muscle cells